DLX5 (distal-less homeobox 5)
Homo sapiens, TRRUST v2

Content: regulatory links found by sentence-based text mining and checked by hand

Activated targets (3):
- IBSP (integrin binding sialoprotein): PMID 16000302, 23485603
- IRS2 (insulin receptor substrate 2): PMID 21045156
- MYC (MYC proto-oncogene, bHLH transcription factor): PMID 19497851

Targets, direction not stated (1):
- IGFBP3 (insulin like growth factor binding protein 3): PMID 17278996
